ubiquinone-10 + NADH + H(+) = ubiquinol-10 + NAD(+)
Rhea reaction RHEA:61984

Participants:
- ubiquinone-10 [coenzyme Q10]: CHEBI:46245; formula C59H90O4, charge 0; SMILES COC1=C(OC)C(=O)C(C/C=C(\C)CC/C=C(\C)CC/C=C(\C)CC/C=C(\C)CC/C=C(\C)CC/C=C(\C)CC/C=C(\C)CC/C=C(\C)CC/C=C(\C)CCC=C(C)C)=C(C)C1=O
- NADH [NADH(2−)]: CHEBI:57945; formula C21H27N7O14P2, charge -2; SMILES NC(=O)C1=CN([C@@H]2O[C@H](COP(=O)([O-])OP(=O)([O-])OC[C@H]3O[C@@H](n4cnc5c(N)ncnc54)[C@H](O)[C@@H]3O)[C@@H](O)[C@H]2O)C=CC1
- H(+) [hydron]: CHEBI:15378; formula H, charge 1; SMILES [H+]
- ubiquinol-10: CHEBI:64183; formula C59H92O4, charge 0; SMILES COc1c(O)c(C)c(C/C=C(\C)CC/C=C(\C)CC/C=C(\C)CC/C=C(\C)CC/C=C(\C)CC/C=C(\C)CC/C=C(\C)CC/C=C(\C)CC/C=C(\C)CCC=C(C)C)c(O)c1OC
- NAD(+) [NAD(1−)]: CHEBI:57540; formula C21H26N7O14P2, charge -1; SMILES NC(=O)c1ccc[n+]([C@@H]2O[C@H](COP(=O)([O-])OP(=O)([O-])OC[C@H]3O[C@@H](n4cnc5c(N)ncnc54)[C@H](O)[C@@H]3O)[C@@H](O)[C@H]2O)c1
Reaction SMILES (left to right): COC1=C(OC)C(=O)C(C/C=C(\C)CC/C=C(\C)CC/C=C(\C)CC/C=C(\C)CC/C=C(\C)CC/C=C(\C)CC/C=C(\C)CC/C=C(\C)CC/C=C(\C)CCC=C(C)C)=C(C)C1=O.NC(=O)C1=CN([C@@H]2O[C@H](COP(=O)([O-])OP(=O)([O-])OC[C@H]3O[C@@H](N4C=NC5=C4N=CN=C5N)[C@H](O)[C@@H]3O)[C@@H](O)[C@H]2O)C=CC1.[H+]>>COC1=C(O)C(C)=C(C/C=C(\C)CC/C=C(\C)CC/C=C(\C)CC/C=C(\C)CC/C=C(\C)CC/C=C(\C)CC/C=C(\C)CC/C=C(\C)CC/C=C(\C)CCC=C(C)C)C(O)=C1OC.NC(=O)C1=CC=C[N+]([C@@H]2O[C@H](COP(=O)([O-])OP(=O)([O-])OC[C@H]3O[C@@H](N4C=NC5=C4N=CN=C5N)[C@H](O)[C@@H]3O)[C@@H](O)[C@H]2O)=C1
Status: approved, chemically balanced.
Gene Ontology function: GO:0050136 NADH dehydrogenase (quinone) (non-electrogenic) activity
Specific form of: a quinone + NADH + H(+) = a quinol + NAD(+) (RHEA:46160)

Enzymes curated in Swiss-Prot (12 proteins, 10 organisms):
- Gallus gallus (Chicken): AIFM2, Ferroptosis suppressor protein 1 (E1BR24; physiological direction left-to-right; experimental; PMID:37739943)
- Homo sapiens (Human): NQO1, NAD(P)H dehydrogenase [quinone] 1 (P15559; physiological direction left-to-right; experimental; PMID:9271353); AIFM2, Ferroptosis suppressor protein 1 (Q9BRQ8; physiological direction left-to-right; curator inference; PMID:31634899, PMID:31634900)
- Bos taurus (Bovine): AIFM2, Ferroptosis suppressor protein 1 (A5PJM4; physiological direction left-to-right; by similarity)
- Cavia porcellus (Guinea pig): NQO1, NAD(P)H dehydrogenase [quinone] 1 (Q8CHK7; physiological direction left-to-right; by similarity)
- Mus musculus (Mouse): Nqo1, NAD(P)H dehydrogenase [quinone] 1 (Q64669; physiological direction left-to-right; by similarity); Aifm2, Ferroptosis suppressor protein 1 (Q8BUE4; physiological direction left-to-right; by similarity)
- Pongo abelii (Sumatran orangutan) (Pongo pygmaeus abelii): NQO1, NAD(P)H dehydrogenase [quinone] 1 (Q5RD31; physiological direction left-to-right; by similarity)
- Rattus norvegicus (Rat): Nqo1, NAD(P)H dehydrogenase [quinone] 1 (P05982; physiological direction left-to-right; by similarity)
- Taeniopygia guttata (Zebra finch) (Poephila guttata): AIFM2, Ferroptosis suppressor protein 1 (B5FXE5; physiological direction left-to-right; by similarity)
- Xenopus laevis (African clawed frog): aifm2, Ferroptosis suppressor protein 1 (Q6GLW8; physiological direction left-to-right; by similarity)
- Xenopus tropicalis (Western clawed frog) (Silurana tropicalis): aifm2, Ferroptosis suppressor protein 1 (B4F6I3; physiological direction left-to-right; by similarity)

Literature: PMID:31634899, PMID:31634900
